Estrogen biosynthesis pathway
Estrogen receptor signaling mechanisms. Nathalie Fuentes, et al. Adv Protein Chem Struct Biol. 2019;116:135-170. PMC6533072, F3

The estrogen biosynthetic pathway involves the conversion of cholesterol to progestogens, androgens and finally estrogens. The conversion of androgen to estrone (E1) and estradiol (E2) catalyzed by aromatase is the final step for synthesis of estrogen.

Candidate Homo sapiens genes, from OCR of the figure and alias matching: CYP11A1, HSD3B2, CYP17A1, HSD17B1, CYP19A1
Candidate Mus musculus genes, from OCR of the figure and alias matching: Cyp11a1, Hsd3b2, Cyp17a1, Hsd17b1, Cyp19a1
